Ortholog: GATA-binding protein 1
KEGG ortholog K09182
Symbol: GATA1

[Diseases]
* Thrombocytopenia (THC) (H00978)
* Macrothrombocytopenia (H01740)
* Congenital nonspherocytic hemolytic anemia (H02999)

[Functional classification]
* KEGG Orthology (KO) > Brite Hierarchies > Protein families: genetic information processing > Transcription factors
* Transcription factors > Eukaryotic type > Zinc finger > Cys4 GATA-factors

[Genes in model organisms]
* Homo sapiens (human): GATA1
* Mus musculus (house mouse): Gata1
* Rattus norvegicus (rat): Gata1

[References]
* Lowry JA and Atchley WR. Molecular evolution of the GATA family of transcription factors: conservation within the DNA-binding domain. J Mol Evol 50:103-15 (2000) doi:10.1007/s002399910012
* Lamonica JM et al. Acetylation of GATA-1 is required for chromatin occupancy. Blood 108:3736-8 (2006) doi:10.1182/blood-2006-07-032847
